(3Z)-phycocyanobilin:ferredoxin oxidoreductase
KEGG reaction R05817

[Equation]
Biliverdin + 4 Reduced ferredoxin <=> (3Z)-Phycocyanobilin + 4 Oxidized ferredoxin

[Compounds]
* Reduced ferredoxin (C00138)
* Oxidized ferredoxin (C00139)
* Biliverdin (C00500, C33H34N4O6)
* (3Z)-Phycocyanobilin (C05786, C33H38N4O6)

[Substrate-product pairs]
* Biliverdin / (3Z)-Phycocyanobilin (RC01573)

[Pathways]
* Porphyrin metabolism (map00860)
* Biosynthesis of secondary metabolites (map01110)

[Enzymes]
* phycocyanobilin:ferredoxin oxidoreductase (EC 1.3.7.5)

[Orthologs]
* phycocyanobilin:ferredoxin oxidoreductase (pcyA, K05371)

[Cross-references]
* RHEA: 15312
